Pathway figure: Microenvironmental Regulation of Tumor Progression and Therapeutic Response in Brain Metastasis.
Paper: Microenvironmental Regulation of Tumor Progression and Therapeutic Response in Brain Metastasis. Michael Schulz, et al. Front Immunol. 2019;10:1713. PMC6667643, F2
Candidate Homo sapiens genes, from OCR of the figure and alias matching: CSF1, TAM, GAD1, POLI, MIF, STAT3, PLG, CDA, TNF

Caption: Novel concepts of tumor microenvironment-targeted therapies or immunotherapies (1) Tumor-associated macrophages/microglia (TAMs) represent a highly abundant cell type in BrM with known roles in mediating tumor cell BBB transmigration and tumor-supportive functions that foster metastatic outgrowth. Strategies for TAM-targeted therapies include the reduction of tumor cell BBB transmigration (e.g., by Wnt antagonists, protease inhibitors, or blockade of chemokines/chemokine receptors). Blockade of CSF1-CSF1R signaling represents another strategy to target TAMs by inhibiting a central pathway for macrophage differentiation and survival. The CSF1-CSF1R signaling axis can be inhibited by (i) CSF1 blocking antibodies (with no effects on IL34 mediated CSF1R activation), (ii) CSF1R blocking antibodies, or (iii) ATP competitive small molecule inhibitors. Consequences of CSF1R inhibition on TAMs in established BrM (depletion vs. re-education) remain to be elucidated. An alternative strategy might be the inhibition of Pi3K by BKM130 to prevent the activation of pro-tumor TAMs. (2) Tumor-infiltrating T cells in BrM show signs of T cell exhaustion mediated by immune checkpoints (e.g., PD1-PDL1) or immune-suppressive cytokine milieus. Blockade of immune checkpoints e.g., by anti-PD1 or anti-PDL1 reactivates T cells and reinstates tumor cell killing by cytotoxic T cells. (3) Astrocytes represent a highly plastic cell type in BrM and their function was associated with pro- and anti-tumor activity. Inhibition of serpins could re-activate sFasL-mediated tumor cell killing and thereby prevent early metastatic colonization. Blockade of gap junctions by meclofenamate or tonabersat was shown to inhibit tumor cell-astrocyte crosstalk that supports proliferation and protects tumor cells from chemotherapy. Targeting of STAT3+ astrocytes by silibinin represents a strategy to block the induction of pro-proliferative functions of TAMs and reduce astrocyte-mediated inactivation of T cells. (4) Brain metastatic tumor cells adopt neuronal features to integrate into the neuro-glial niche and to exploit brain specific energy sources e.g., glutamate (Gln). GABA antagonists were shown to reduce GABAergic signaling in tumor cells. Furthermore, blockade of Gln influx into tumor cells by GAD1 inhibition could represent a promising therapeutic strategy.
